cap2 methyltransferase
KEGG ortholog K14590
Symbol: CMTR2, FTSJD1, AFT
EC: 2.1.1.296

Reactions catalysed:
* S-Adenosyl-L-methionine + m7G(5')pppRm-mRNA <=> S-Adenosyl-L-homocysteine + 5'-(N7-Methyl 5'-triphosphoguanosine)-(2'-O-methyl-purine-ribonucleotide)-(2'-O-methyl-ribonucleotide)-[mRNA] (R10812)

Functional classification:
* KEGG Orthology (KO) > Brite Hierarchies > Protein families: genetic information processing > Messenger RNA biogenesis
* Enzymes > 2. Transferases > 2.1  Transferring one-carbon groups > 2.1.1  Methyltransferases > 2.1.1.296  methyltransferase cap2
* Messenger RNA biogenesis > Eukaryotic type > mRNA processing factors > 5' end processing > Capping factors

Genes in model organisms:
* Homo sapiens (human): CMTR2
* Mus musculus (house mouse): Cmtr2
* Drosophila melanogaster (fruit fly): aft
* Caenorhabditis elegans (nematode): cmtr-2
* Rattus norvegicus (rat): Cmtr2
* Danio rerio (zebrafish): cmtr2

References:
* Werner M et al. 2'-O-ribose methylation of cap2 in human: function and evolution in a horizontally mobile family. Nucleic Acids Res 39:4756-68 (2011) doi:10.1093/nar/gkr038
